MNXR196068: theobromine synthase

Reaction: S-adenosyl-L-homocysteine + H(+) + theobromine = (S)-S-adenosyl-L-methionine + 7-methylxanthine
Mass and charge balanced.
Compounds:
- S-adenosyl-L-homocysteine (MNXM1102167; chebi:57856), C14H20N6O5S, charge 0, SMILES NC1=NC=NC2=C1N=CN2[C@@H]1O[C@H](CSCC[C@H]([NH3+])C(=O)[O-])[C@@H](O)[C@H]1O
- H(+) (MNXM1; mnx:PROTON), H, charge 1, SMILES [H+]
- theobromine (MNXM905; chebi:28946), C7H8N4O2, charge 0, SMILES CN1C=NC2=C1C(=O)NC(=O)N2C
- (S)-S-adenosyl-L-methionine (MNXM1363766; chebi:142094), C15H23N6O5S, charge 1, SMILES C[S@@+](CC[C@H]([NH3+])C(=O)[O-])C[C@H]1O[C@@H](N2C=NC3=C2N=CN=C3N)[C@H](O)[C@@H]1O
- 7-methylxanthine (MNXM628; chebi:48991), C6H6N4O2, charge 0, SMILES CN1C=NC2=C1C(=O)NC(=O)N2
EC numbers: 2.1.1.159 (theobromine synthase); 2.1.1.160 (caffeine synthase)

The same reaction in each source database:
- SABIO-RK 14237: S-Adenosyl-L-methionine + 7-Methylxanthine = S-Adenosyl-L-homocysteine + Theobromine
